Target: AAAS
Organism: Homo sapiens
Identifier: Q9NRG9
Protein name: Aladin

Regulation collected from pathway and interaction resources:
- Signalling regulators without a cited paper, each activates AAAS: RCC1 [Wang]
- Binding partners, no direction known: NUP155 [HINT, Wang; PMID 35679397]; NUP35 [HINT, Wang; PMID 33961781, 35679397]

Intercellular roles and location: intracellular, transmembrane